Apoptosis signaling pathway mediated by chaetominine
Assessment of the Cytotoxic and Apoptotic Effects of Chaetominine in a Human Leukemia Cell Line. Jingyun Yao, et al. Biomol Ther (Seoul). 2016 Mar;24(2):147-155. PMC4774495, F6

The apoptosis signaling pathway mediated by chaetominine.

Text mining of the figure suggests these Homo sapiens genes: APAF1, BCL2, BAX
